SynGO synapse annotation of CDH2
Organism: Gallus gallus
Type: Gene Ontology causal activity model
Rationale: 2/11/2017 Pim - Authors show N-cadherin labeling of the synaptic cleft outside of the area defined by the active zone and PSD (Fig.7E). The authors interpret this labeling as to originate from N-cadherin proteins intergral to the plasm membranes of the pre- and postsynaptic compartments. They do this based on the observations that 1) N-cadherin interacts with intracellular alphaN-catenin protein (Fig.8) and that 2) alphaN-catenin is present at the interface of the presynaptic as well as the postsynaptic plasma membrane at a region reminiscent of the N-cadherin area (Fig.7F; no double staining was used). - Based on the known transmembrane topology of the protein, the "integral component of ... membrane" term was chosen.. Experimental description: Materials and methods. "For adult mice those older than 1 mo were used.........The days when the animals were born was regarded as postnatal day 0. The study also used chicken tissue but figures for the annotation involved mouse tissue.
Gene products: CDH2

Annotated activities:
1. activity of CDH2 [direct assay, electron microscopy, immunodetection assay: PMID 8909549]
   occurs in: presynaptic membrane (part of midbrain) [PMID 8909549]